Type 4 fimbrial biogenesis outer membrane protein PilQ precursor (pilQ, PA5040)

Organism: Pseudomonas aeruginosa PAO1
Location: Outer Membrane
General function: type IV pilus biogenesis, pilus assembly, protein secretion
Specific function: protein transporter activity

Gene Ontology:
Component: outer membrane
Function: protein transporter activity
Process: type IV pilus biogenesis; pilus assembly; protein secretion